MAGEA3 (Homo sapiens): relations recorded in Comparative Toxicogenomics Database
Gene-to-gene relations here were derived automatically, often by joining two papers through a shared chemical. They need not mean that one gene acts on the other.

MAGEA3 has its expression controlled by MIR34A.
MAGEA3 is affected by 1,1,1-Trichloro-2-(o-chlorophenyl)-2-(p-chlorophenyl)ethane [PMID 19371625]; 5-aza-2'-deoxycytidine [PMID 18240144, 18791715, 19401350, 20381863]; 5-azacytidine [PMID 21171821]; N(alpha)-methyl-L-tryptophan [PMID 31054353]; Resveratrol [PMID 23557933]; aflatoxin B1 [PMID 27153756]; atrazine [PMID 22378314]; benzo[a]pyrene [PMID 27901495]; clorgyline [PMID 19691856]; mocetinostat [PMID 21171821]; valproic acid [PMID 29154799].
MAGEA3 is in a complex with MIR34A.